SPF1 (SGD:S000000757)
GO-CAM causal activity model. Organism: Saccharomyces cerevisiae S288C.

Annotated activities:
- SPF1 acts in intracellular manganese ion homeostasis [PMID 24392018]
- SPF1 acts in intracellular calcium ion homeostasis [PMID 12058017]
- SPF1 acts in sterol homeostasis [PMID 30785834]
- SPF1 has phosphatidylinositol-4-phosphate binding [PMID 30785834]
Other statements:
- SPF1 (located in cis-Golgi network) [PMID 11791712]
- SPF1 (located in endoplasmic reticulum membrane) [PMID 30785834]
- SPF1 (located in endoplasmic reticulum) [PMID 26928762]
- SPF1 (located in mitochondrion) [PMID 14576278]